Automatic matches of the figure's words to Homo sapiens gene names (unchecked): TLR3, TLR7, TLR9, TPO, TG

Caption: The pathogenic mechanisms of EBV in Graves’ disease and Hashimoto’s thyroiditis. The central portion of the figure highlights EBV infection of B lymphocytes via the CD21 receptor, with latency established both in peripheral blood and thyroid-infiltrating B cells. The left panel depicts EBV-related mechanisms in Graves’ disease (GD). EBV promotes the differentiation of B cells into TRAb-producing plasma cells. LMP1 mimics CD40 signaling, activates the NF-κB pathway, prolongs B cell survival, and facilitates class switching to generate TRAb-IgG and IgM. TRAb-IgG drives TSH receptor overstimulation and thyroid hormone overproduction, while TRAb-IgM induces complement-mediated cytotoxicity, contributing to GD pathogenesis. The right panel illustrates EBV’s role in Hashimoto’s thyroiditis (HT). Viral proteins mimic thyroid autoantigens, triggering immune cross-reactivity and production of anti-Tg and anti-TPO antibodies. EBV also activates TLR pathways, induces Th1/Th17-mediated inflammation, and secretes vIL-10 to impair CD8+ T cell–mediated clearance, sustaining chronic inflammation and thyroid dysfunction characteristic of HT
Paper: Epstein–Barr virus in thyroid disease: an integrated immunovirological perspective. Zhengda Wang, et al. Front Immunol. 2025;16(NA). PMC12602404, F1
Pathway figure: Pathogenic mechanisms of EBV in Graves’ disease and Hashimoto’s thyroiditis
